One carbon pool by folate in Clostridioides difficile 630
Subsystem of Larocque2014 - Metabolic reconstruction of Clostridium difficile pathogenic strain 630 (iMLTC806cdf) (BioModels MODEL1409240004), a genome-scale metabolic model of Clostridioides difficile 630. It holds 15 reactions.

reaction | equation | compartment | EC | gene rule | PMID
ID_482: 5-formiminotetrahydrofolate ammonia-lyase | H+ + 5-formiminotetrahydrofolate -> ammonia + 5,10-methenyltetrahydrofolate | cytosol | 4.3.1.4 | - | -
ID_697: 5,10-Methenyltetrahydrofolate:5'-phosphoribosylglycinamide formyltransferase | H2O + 5,10-methenyltetrahydrofolate + 5-phospho-ribosyl-glycineamide -> H+ + tetrahydrofolate + 5'-phosphoribosyl-N-formylglycineamide | cytosol | 2.1.2.2 | - | -
ID_14: Spontaneous tetrahydrofolate transformation | formaldehyde + tetrahydrofolate -> H2O + 5,10-methylenetetrahydrofolate | cytosol | 0.0.0.0 | - | -
ID_723: methylenetetrahydrofolate reductase (ferredoxin) | 2 H+ + 5,10-methylenetetrahydrofolate + 2 reduced ferredoxin -> 2 oxidized ferredoxin + 5-methyl-tetrahydrofolate | cytosol | 1.5.7.1 | - | -
ID_483: 5-methyltetrahydrofolate:corrinoid Co-methyltransferase | H+ + 5-methyl-tetrahydrofolate + corrinoid Fe-S protein -> tetrahydrofolate + methylated corrinoid Fe-S protein | cytosol | 2.1.1.258 | - | -
ID_326: CO-methylating acetyl-CoA synthase | CoA + carbon monoxide + methylated corrinoid Fe-S protein -> acetyl-CoA + H+ + corrinoid Fe-S protein | cytosol | 2.3.1.169 | - | -
ID_597: aminomethyltransferase (H-Gcv-protein) | tetrahydrofolate + H-protein-S-(aminomethyldihydrolipoyl)lysine -> 5,10-methylenetetrahydrofolate + ammonia + H-Gcv-protein-(dihydrolipoyl)lysine | cytosol | 2.1.2.10 | - | -
ID_342: 5-methyltetrahydrofolate:NAD+ oxidoreductase | NADH + H+ + 5,10-methylenetetrahydrofolate -> NAD+ + 5-methyl-tetrahydrofolate | cytosol | 1.5.1.20 | - | -
ID_123: methylenetetrahydrofolate dehydrogenase (NAD+) | NAD+ + 5,10-methylenetetrahydrofolate -> NADH + 5,10-methenyltetrahydrofolate | cytosol | 1.5.1.15 | - | -
ID_758: 5,10-Methenyltetrahydrofolate aminomethyltransferase | H2O + 5,10-methenyltetrahydrofolate -> H+ + 5-formyl-tetrahydrofolate | cytosol | 2.1.2.10 | - | -
ID_669: 5-formyltetrahydrofolate cyclo-ligase | ATP + H+ + 5-formyl-tetrahydrofolate -> phosphate + ADP + 5,10-methenyltetrahydrofolate | cytosol | 6.3.3.2 | - | -
ID_145: 5,10-methenyltetrahydrofolate 5-hydrolase (decyclizing) | H+ + 10-formyl-tetrahydrofolate <-> H2O + 5,10-methenyltetrahydrofolate | cytosol | 3.5.4.9 | - | -
ID_499: methylenetetrahydrofolate dehydrogenase (NADP+) | 5,10-methylenetetrahydrofolate + NADP+ <-> NADPH + 5,10-methenyltetrahydrofolate | cytosol | 1.5.1.5 | - | -
ID_623: formate:tetrahydrofolate ligase (ADP-forming) | ATP + tetrahydrofolate + formate <-> phosphate + ADP + 10-formyl-tetrahydrofolate | cytosol | 6.3.4.3 | - | -
ID_591: tetrahydrofolate:NADP+ oxidoreductase | H+ + NADPH + 7,8-dihydrofolate monoglutamate -> tetrahydrofolate + NADP+ | cytosol | 1.5.1.3 | - | -